Malonyl-CoA biosynthesis in Rhizobium johnstonii (strain DSM 114642 / LMG 32736 / 3841) (Rhizobium leguminosarum bv. viciae)

Class: Lipid metabolism

Sub-pathway: malonyl-CoA from acetyl-CoA
Step 1 of 1: Acetyl-coenzyme A carboxylase carboxyl transferase subunit alpha, gene accA (RL4355), UniProt Q1MB43, EC 2.1.3.15
  N(6)-carboxybiotinyl-L-lysyl-[protein] + acetyl-CoA = N(6)-biotinyl-L-lysyl-[protein] + malonyl-CoA [RHEA:54728]
  Location: Cytoplasm
  Evidence for the pathway: by sequence model
Step 1 of 1: Acetyl-coenzyme A carboxylase carboxyl transferase subunit beta, gene accD (RL0023), UniProt Q1MND4, EC 2.1.3.15
  N(6)-carboxybiotinyl-L-lysyl-[protein] + acetyl-CoA = N(6)-biotinyl-L-lysyl-[protein] + malonyl-CoA [RHEA:54728]
  Location: Cytoplasm
  Evidence for the pathway: by sequence model
